Possible Homo sapiens genes, matched automatically to the figure's text: ABCA1, TLR4, MYD88, CCL2, TNF

Caption: Mechanism of LXR participating in IBD. LXR activation regulates inflammation via two mechanisms. On one hand, the activation of LXR enhances the expression of intestinal epithelial cell tight junction proteins and inhibits the activation of intestinal epithelial cells and immune cells, such as macrophages and T cells, in the intestine, thus preventing the NF-κB pathway from releasing inflammatory cytokines and maintaining the intestinal barrier. On the other hand, the activation of LXR can regulate lipid metabolism and inhibit the NF-κB signaling pathway and the release of pro-inflammatory factors by increasing the expression of macrophage ABCA1 and promoting cholesterol outflow. The aforementioned findings suggest that LXR is a key regulator in the occurrence and development of IBD. LXR, liver X receptor; IBD, inflammatory bowel disease; HDL, high-density lipoprotein; RCT, reverse cholesterol transport; LPS, lipopolysaccharide; TLR4, Toll-like receptor 4; ABCA1, ATP-binding cassette transporter A1; CXCL, C-X-C motif chemokine; CCL2, C-C motif chemokine 2
Paper: Liver X receptor: A potential target for inflammatory bowel disease and colorectal cancer (Review). Yingjie Li, et al. Mol Med Rep. 2026 Feb;33(2). PMC12690516, F2
Pathway figure: LXR participating in IBD
